Ortholog: 4-phytase / acid phosphatase
KEGG ortholog K01093
Symbol: appA
EC: 3.1.3.26, 3.1.3.2

Reactions catalysed
- FMN + H2O <=> Riboflavin + Orthophosphate (R00548)
- Phytic acid + H2O <=> Inositol 1,2,3,5,6-pentakisphosphate + Orthophosphate (R03372)

Pathways
- Inositol phosphate metabolism (map00562)
- Riboflavin metabolism (map00740)
- Metabolic pathways (map01100)

Functional classification
- Enzymes > 3. Hydrolases > 3.1  Acting on ester bonds > 3.1.3  Phosphoric-monoester hydrolases > 3.1.3.2  acid phosphatase
- Enzymes > 3. Hydrolases > 3.1  Acting on ester bonds > 3.1.3  Phosphoric-monoester hydrolases > 3.1.3.26  4-phytase

Genes in model organisms
- Escherichia coli K-12 MG1655: appA

Cross-references
- GO: 0008707 0003993

References
- Dassa J et al. The complete nucleotide sequence of the Escherichia coli gene appA reveals significant homology between pH 2.5 acid phosphatase and glucose-1-phosphatase. J Bacteriol 172:5497-500 (1990) PMID:2168385
